EC 3.6.1.11: exopolyphosphatase (BRENDA) (part 2 of 5)
Reaction: (Polyphosphate)n + H2O = (polyphosphate)n-1 + phosphate
Cloning in Saccharomyces cerevisiae: expression of wild-type and mutant enzymes in Escherichia coli strain BL21(DE3) [Tammenkoski 2007]; gene PPX1, overexpression [Ugochukwu 2007]; expression in Saccharomyces cerevisiae [Andreeva 2015b]; gene ppx1, recombinant overexpression in Saccharomyces cerevisiae strain CRN [Andreeva 2019]
Purification in Saccharomyces cerevisiae: ion-exchange chromatography [Lichko 2004a]; DEAE-Toyopearl 650 M column chromatography [Andreeva 2004]; partial, using ion-exchange chromatography and gel filtration [Andreeva 2004]; gel filtration [Kulakovskaya 2005]; recombinant wild-type and mutant enzymes from Escherichia coli strain Bl21(DE3) [Tammenkoski 2007]; recombinant PPX1 17.4fold in a two-step procedure [Ugochukwu 2007]; recombinant enzyme PPX1 from Saccharomyces cerevisiae strain CRN by ammonium sulfate fractionation, anion exchange chromatography, heparin affinity chromatography, all alternating with ultrafiltration steps [Andreeva 2019]
Names used in Saccharomyces cerevisiae: major cytosolic exopolyphosphatase PPX1 [Lichko 2004a]; nuclear exopolyphosphatase [Lichko 2004a, Lichko 2006a]; high molecular mass exopolyphosphatase [Andreeva 2004, Andreeva 2006]; polyphosphate phosphohydrolase [Andreeva 2004, Lichko 2006a]; ExopolyPase [Lichko 2002a, Lichko 2006a, Lichko 2006d]; 40 kD exopolyphosphatase [Kulakovskaya 2005]; high molecular weight exopolyphosphatase [Kulakovskaya 2005]; polyphosphate-phosphohydrolase [Kulakovskaya 2005, Andreeva 2006]; 40-kDa-exopolyphosphatase [Pestov 2005]; high-molecular exopolyphosphatase [Pestov 2005]; membrane-bound exopolyphosphatase [Pestov 2005]; PPXI [Pestov 2005]; vacuolar exopolyphosphatase [Lichko 2006b]; exopolyphosphatase 1 [Kulakovskaya 2004]; exopolyphosphatase 2 [Kulakovskaya 2004]; Ppn1 [Lichko 2006c, Andreeva 2008, Lichko 2006d, Lichko 2008, Andreeva 2015a]; PPX1 [Lichko 2006c, Andreeva 2008, Ugochukwu 2007, Lichko 2006d, Lichko 2008, Andreeva 2019]; PPX belongs to the DHH phosphoesterase superfamily and is evolutionarily close to the well characterized family II pyrophosphatase, PPase [Tammenkoski 2007]; PPX [Tammenkoski 2007]; PPX1 belongs to the DHH family of phosphoesterases [Ugochukwu 2007]; exopolyphosphatase [Lichko 2008, Andreeva 2019]; YHR201C (locus name) [Andreeva 2019]

Protein in Escherichia coli: K 12 [Akiyama 1993]; contains an exopolyphosphatase, EC 3.6.1.11 and a guanosine pentaphosphate phosphohydrolase with long-chain exopolyphosphatase activity, EC 3.6.1.40 [Keasling 1993]; studied in [Bolesch 2000, Rangarajan 2006, Alvarado 2006]; surE (P0A840) [Proudfoot 2004]; ppx (P0AFL6) [Boetsch 2016]
Reaction and mechanism in Escherichia coli: (polyphosphate)n + H2O = (polyphosphate)n-1 + phosphate (the interaction of the enzyme with polyphosphate is independent on cation concentration, binding is not driven by entropy from release of polyelectrolyte condensed cations) [Bolesch 2000]
Natural substrates and products in Escherichia coli: exopolyphosphatase Ppx releases inorganic phosphate (Pi) from polyphosphate. Inorganic polyphosphate (polyP) is a linear anionic polymer of phosphate molecules which was found in all living organisms and may form aggregates. The phosphate molecules within polyphosphate are held together by high-energy phosphoanhydride bonds. The length of this polymer may vary between ten to hundreds of units, depending on the organism and its physiological stage [Boetsch 2016]
Substrates and products in Escherichia coli: (polyphosphate)n + H2O -> (polyphosphate)n-1 + phosphate (n = 500) [Akiyama 1993]; (polyphosphate)n + H2O -> (polyphosphate)n-1 + phosphate [Keasling 1993, Bolesch 2000, Proudfoot 2004]; contains an exopolyphosphatase, EC 3.6.1.11 and a guanosine pentaphosphate phosphohydrolase with long-chain exopolyphosphatase activity, EC 3.6.1.40 [Keasling 1993]; 3'-AMP + H2O -> adenosine + phosphate [Proudfoot 2004]; 3'-CMP + H2O -> cytosine + phosphate [Proudfoot 2004]; 5'-AMP + H2O -> adenosine + phosphate [Proudfoot 2004]; 5'-dGMP + H2O -> deoxyguanosine + phosphate [Proudfoot 2004]; 5'-GMP + H2O -> guanosine + phosphate [Proudfoot 2004]; p-nitrophenyl phosphate + H2O -> p-nitrophenol + phosphate [Proudfoot 2004]; substrates are commercial sodium phosphate glass with 25-PP25-, 65-PP65-, or PPK-synthesized polyphosphate with 700-PP700-average number of residues. Released phosphate is detected by the malachite green method at 630 nm [Boetsch 2016]; polyphosphate25 + H2O -> polyphosphate24 + phosphate [Boetsch 2016]; polyphosphate65 + H2O -> polyphosphate64 + phosphate [Boetsch 2016]; polyphosphate700 + H2O -> polyphosphate699 + phosphate [Boetsch 2016]
Metals and ions in Escherichia coli: KCl (175 mM, stimulates) [Akiyama 1993]; Mg2+ (1 mM, required) [Akiyama 1993]; Mg2+ (divalent cation required, Mg2+ is most effective) [Bolesch 2000]; Co2+ (KD: 46.9 +/- 5.66 micorM Co2+ with p-nitrophenyl phosphate, KD: 10.7 +/- 1.07 microM Co2+ with 5'-AMP) [Proudfoot 2004]; Mg2+ (KD: 224.7 +/- 35.1 microM Mg2+ with p-nitrophenyl phosphate, KD: 140.0 +/- 9.99 microM Mg2+ with 5'-AMP) [Proudfoot 2004]; Mn2+ (KD: 7.24 +/- 0.71 microM Mn2+ with p-nitrophenyl phosphate, KD: 2.23 +/- 0.14 micorM Mn2+ with 5'-AMP) [Proudfoot 2004]; Ni2+ (KD: 72.3 +/- 7.61 microM Ni2+ with p-nitrophenyl phosphate, KD: 29.4 +/- 3.69 microM Ni2+ with 5'-AMP) [Proudfoot 2004]; Mg2+ [Rangarajan 2006]; K+ (activates) [Boetsch 2016]; Mg2+ (required) [Boetsch 2016]
Activators (+) in Escherichia coli: (NH4)2SO4 (50 mM, stimulates) [Akiyama 1993]; KCl (150-300 mM) [Rangarajan 2006]
Inhibitors (-) in Escherichia coli: phosphate [Akiyama 1993]; Polyphosphate (polyP15, 50% inhibition at 200fold polymer molar excess over the long-chain polyphosphate substrate) [Akiyama 1993]; Tetrapolyphosphate (50% inhibition at 2000fold polymer molar excess over the long-chain polyP substrate) [Akiyama 1993]; tripolyphosphate (weak inhibition at 2000fold polymer molar excess over the long-chain polyP substrate) [Akiyama 1993]; AlF4- (10 mM, 25% loss of activity) [Bolesch 2000]; VO43- (1 mM, less than 5% reduced activity) [Bolesch 2000]; ATP [Proudfoot 2004]; CTP [Proudfoot 2004]; dATP [Proudfoot 2004]; dCTP [Proudfoot 2004]; dGTP [Proudfoot 2004]; dTTP [Proudfoot 2004]; GTP [Proudfoot 2004]; ITP [Proudfoot 2004]; TTP [Proudfoot 2004]; UTP [Proudfoot 2004]
Ki in Escherichia coli: 24.1 mM for ATP (with 3'-AMP as substrate) [Proudfoot 2004]
KM in Escherichia coli: 0.02 mM for (Polyphosphate)n (+/- 0.003) [Proudfoot 2004]; 0.1 mM for 3'-AMP (+/- 0.01) [Proudfoot 2004]; 0.26 mM for 5'-GMP (+/- 0.05) [Proudfoot 2004]; 0.28 mM for 5'-dGMP (+/- 0.04) [Proudfoot 2004]; 0.32 mM for 5'-AMP (+/- 0.04) [Proudfoot 2004]; 0.37 mM for 3'-CMP (+/- 0.08) [Proudfoot 2004]; 2.49 mM for p-nitrophenyl phosphate (+/- 0.4) [Proudfoot 2004]
kcat in Escherichia coli: 0.05 s-1 for (Polyphosphate)n (+/- 0.005) [Proudfoot 2004]; 3.55 s-1 for p-nitrophenyl phosphate (+/- 0.16) [Proudfoot 2004]; 4.9 s-1 for 5'-AMP (+/- 0.3) [Proudfoot 2004]; 5.93 s-1 for 3'-CMP (+/- 0.44) [Proudfoot 2004]; 8.04 s-1 for 5'-dGMP (+/- 0.39) [Proudfoot 2004]; 9.84 s-1 for 3'-AMP (+/- 0.37) [Proudfoot 2004]; 11 s-1 for 5'-GMP (+/- 0.87) [Proudfoot 2004]
Specific activity in Escherichia coli: 0.1 µmol/min/mg (+/- 0.01, polyphosphate) [Proudfoot 2004]; 7.24 µmol/min/mg (+/- 0.34, p-nitrophenyl phosphate) [Proudfoot 2004]; 10 µmol/min/mg (+/- 0.61, 5'-AMP) [Proudfoot 2004]; 12.1 µmol/min/mg (+/- 0.90, 3'-CMP) [Proudfoot 2004]; 16.4 µmol/min/mg (+/- 0.80, 5'-dGMP) [Proudfoot 2004]; 20.1 µmol/min/mg (+/- 0.76, 3'-AMP) [Proudfoot 2004]; 22.4 µmol/min/mg (+/- 1.78, 5'-GMP) [Proudfoot 2004]
Function in Escherichia coli: evolution (the exopolyphosphatase belongs to the ASKHA protein superfamily) [Boetsch 2016]; malfunction (analysis of single ppx- or ppk- mutants and of the double mutant, demonstrate a relationship between these genes and the survival capacity) [Boetsch 2016]; substrate binding structure analysis, different computational approaches, site-direct mutagenesis and kinetic data are applied to understand the relationship between structure and function of exopolyphosphatase. Enzyme residue H378 is proposed as a fundamental gatekeeper for the recognition of long chain polyphosphate. Implication of H378 protonation state, overview. Electrostatic and energy calculations and molecular docking study, molecular dynamics simulations, overview. The frontal surface of the protein has a clear predominance of electropositive potential and the minimum binding energies are also obtained in that surface. This is favored by interaction with R166,K197, H382, G380, and K414. Other favorable region is formed by residues K353, K428, K429, K430 and Q431 in the joint of domains I and IV. On the contrary, the binding energies of the back side of the protein surface are unfavorable to bind polyphosphate, consistent with a predominance of electronegative potential. Indeed, ecPpx is characterized by a clear division between electropositive (frontal) and electronegative (back) potential [Boetsch 2016]; physiological function (the exopolyphosphatase of Escherichia coli processively and completely hydrolyses long polyphosphate chains to ortho-phosphate. Polyphosphate plays a remarkable role in pathogenesis, survival and stress tolerance) [Boetsch 2016]
Variants in Escherichia coli: D143A (single amino acid mutation of Ppx) [Alvarado 2006]; E121A (single amino acid mutation of Ppx) [Alvarado 2006]; E150A (single amino acid mutation of Ppx) [Alvarado 2006]; E371A (single amino acid mutation of Ppx) [Alvarado 2006]
Subunits in Escherichia coli: dimer (2 * 57000, SDS-PAGE) [Akiyama 1993]; dimer (2 * 58133, calculation from nucleotide sequence) [Akiyama 1993]; monomer (in solution) [Proudfoot 2004]; oligomer (at least four subunits in solution) [Proudfoot 2004]; dimer [Rangarajan 2006]; dimer (x-ray crystallography) [Alvarado 2006]
Molecular weight in Escherichia coli: 57000 Da (2 * 57000, SDS-PAGE) [Akiyama 1993]; 58133 Da (2 * 58133, calculation from nucleotide sequence) [Akiyama 1993]; 100000 Da (gel filtration) [Akiyama 1993]; 58100 Da (SDS-PAGE) [Rangarajan 2006]
pH optimum in Escherichia coli: 8 (about) [Akiyama 1993]; 7 [Proudfoot 2004]; 8 (assay at) [Boetsch 2016]
Temperature optimum in Escherichia coli: 37 °C [Akiyama 1993]; 37 °C (assay at) [Boetsch 2016]
Stability in Escherichia coli: stable [Proudfoot 2004]
Storage in Escherichia coli: 4°C, 5% glycerol, 0.5 M NaCl, pH 7.5, no loss in activity after several months [Proudfoot 2004]
Crystal structure in Escherichia coli: sitting drop vapour diffusion method [Rangarajan 2006]; hanging drop vapour diffusion method [Alvarado 2006]
Cloning in Escherichia coli: gene ppx, recombinant expression of N-terminally His6-tagged enzyme in Escherichia coli strains XL10-Gold and BL21-CodonPlus [Boetsch 2016]
Purification in Escherichia coli: DEAE Sepharose filtration [Rangarajan 2006]; HP-SP-Sepharose column chromatography [Alvarado 2006]
Names used in Escherichia coli: polyphosphate phosphatase [Rangarajan 2006]; PPX [Rangarajan 2006, Boetsch 2016]; Ppx protein [Alvarado 2006]; ecPpx [Boetsch 2016]

Protein in Homo sapiens: studied in [Tammenkoski 2008]
Natural substrates and products in Homo sapiens: (phosphate)n + H2O -> (phosphate)n-1 + phosphate (h-prune efficiently hydrolyzes short-chain polyphosphates) [Tammenkoski 2008]; h-prune is the missing exopolyphosphatase in animals and support the hypothesis that the metastatic effects of h-prune are modulated by inorganic polyphosphates, which are increasingly recognized as critical regulators in cells [Tammenkoski 2008]
Substrates and products in Homo sapiens: (phosphate)25 + H2O -> (phosphate)24 + phosphate [Tammenkoski 2008]; (phosphate)4 + H2O -> (phosphate)3 + phosphate [Tammenkoski 2008]; (phosphate)45 + H2O -> (phosphate)44 + phosphate [Tammenkoski 2008]; (phosphate)65 + H2O -> (phosphate)64 + phosphate [Tammenkoski 2008]; adenosine 5'-tetraphosphate + H2O -> ATP + phosphate [Tammenkoski 2008]; guanosine 5'-tetraphosphate + H2O -> GTP + phosphate [Tammenkoski 2008]; triphosphate + H2O -> diphosphate + phosphate [Tammenkoski 2008]
Metals and ions in Homo sapiens: Co2+ (reaction requires a divalent metal cofactor) [Tammenkoski 2008]; Mg2+ (reaction requires a divalent metal cofactor, bound substrate enhances enzyme affinity for the metal ion) [Tammenkoski 2008]; Mn2+ (reaction requires a divalent metal cofactor, Mn2+ confers 50% activity compared to Mg2+ in P3 and P4 hydrolysis) [Tammenkoski 2008]
Inhibitors (-) in Homo sapiens: (phosphate)25 [Tammenkoski 2008]; (phosphate)45 [Tammenkoski 2008]; (phosphate)65 [Tammenkoski 2008]; diphosphate (potential physiological regulator) [Tammenkoski 2008]; dipyridamole (known inhibitor of phosphodiesterase, no effect on the triphosphate hydrolyzing activity of h-prune) [Tammenkoski 2008]; long-chain polyphosphate (potential physiological regulator, inhibits h-prune-catalyzed hydrolysis of triphosphate) [Tammenkoski 2008]; nucleoside triphosphates, diadenosine hexaphosphate, cAMP and dipyridamole do not affect the activity [Tammenkoski 2008]; nm23-H1 (metastasis suppressor protein, the exopolyphosphatase activity is suppressed) [Tammenkoski 2008]; ZnCl2 [Tammenkoski 2008]
IC50 in Homo sapiens: for nm23-H1 (2 mM Mg2+, 60 microM (phosphate)25, 10 mM triphosphate, IC50 is above 0.01 mM) [Tammenkoski 2008]; 0.0019 mM for nm23-H1 (2 mM Mg2+, 10 mM triphosphate) [Tammenkoski 2008]; 0.0072 mM for nm23-H1 (2 mM Mg2+, 10 mM triphosphate) [Tammenkoski 2008]; 0.032 mM for ZnCl2 (2 mM Mg2+, hydrolysis of triphospate is inhibited) [Tammenkoski 2008]; 0.055 mM for (phosphate)45 (2 mM Mg2+, 10 mM triphosphate) [Tammenkoski 2008]; 0.064 mM for (phosphate)65 (c2 mM Mg2+, 10 mM triphosphate) [Tammenkoski 2008]; 0.105 mM for (phosphate)65 (c2 mM Mg2+, 100 mM triphosphate) [Tammenkoski 2008]; 0.12 mM for (phosphate)45 (2 mM Mg2+, 100 mM triphosphate) [Tammenkoski 2008]; 0.163 mM for (phosphate)25 (2 mM Mg2+, 10 mM triphosphate) [Tammenkoski 2008]; 0.33 mM for (phosphate)25 (2 mM Mg2+, 100 mM triphosphate) [Tammenkoski 2008]; 1.2 mM for diphosphate (2 mM Mg2+, 10 mM triphosphate) [Tammenkoski 2008]; 5.7 mM for diphosphate (2 mM Mg2+, 100 mM triphosphate) [Tammenkoski 2008]
KM in Homo sapiens: 0.0007 mM for (phosphate)65 (2 mM Mg2+ as cofactor, 0.1 M Tris-HCl, pH 7.2, 0.05 mM EGTA) [Tammenkoski 2008]; 0.0012 mM for (phosphate)3 (D106A mutant, 2 mM Mg2+ as cofactor, 0.1 M Tris-HCl, pH 7.2, 0.05 mM EGTA) [Tammenkoski 2008]; 0.0022 mM for (phosphate)3 (2 mM Mg2+ as cofactor, 0.1 M Tris-HCl, pH 7.2, 0.05 mM EGTA) [Tammenkoski 2008]; 0.0022 mM for (phosphate)45 (2 mM Mg2+ as cofactor, 0.1 M Tris-HCl, pH 7.2, 0.05 mM EGTA) [Tammenkoski 2008]; 0.0026 mM for (phosphate)3 (H107N mutant, 2 mM Mg2+ as cofactor, 0.1 M Tris-HCl, pH 7.2, 0.05 mM EGTA) [Tammenkoski 2008]; 0.0066 mM for (phosphate)3 (2 mM Co2+ as cofactor, 0.1 M Tris-HCl, pH 7.2, 0.05 mM EGTA) [Tammenkoski 2008]; 0.0069 mM for (phosphate)25 (2 mM Mg2+ as cofactor, 0.1 M Tris-HCl, pH 7.2, 0.05 mM EGTA) [Tammenkoski 2008]; 0.015 mM for (phosphate)3 (H108N mutant, 2 mM Mg2+ as cofactor, 0.1 M Tris-HCl, pH 7.2, 0.05 mM EGTA) [Tammenkoski 2008]; 0.019 mM for (phosphate)4 (2 mM Mg2+ as cofactor, 0.1 M Tris-HCl, pH 7.2, 0.05 mM EGTA) [Tammenkoski 2008]; 0.028 mM for adenosine 5'-tetraphosphate (2 mM Mg2+ as cofactor, 0.1 M Tris-HCl, pH 7.2, 0.05 mM EGTA) [Tammenkoski 2008]; 0.037 mM for adenosine 5'-tetraphosphate (2 mM Co2+ as cofactor, 0.1 M Tris-HCl, pH 7.2, 0.05 mM EGTA) [Tammenkoski 2008]; 0.041 mM for (phosphate)4 (2 mM Co2+ as cofactor, 0.1 M Tris-HCl, pH 7.2, 0.05 mM EGTA) [Tammenkoski 2008]; 0.041 mM for guanosine 5'-tetraphosphate (2 mM Mg2+ as cofactor, 0.1 M Tris-HCl, pH 7.2, 0.05 mM EGTA) [Tammenkoski 2008]; 0.046 mM for (phosphate)3 (R128H mutant, 2 mM Mg2+ as cofactor, 0.1 M Tris-HCl, pH 7.2, 0.05 mM EGTA) [Tammenkoski 2008]; 0.099 mM for guanosine 5'-tetraphosphate (2 mM Co2+ as cofactor, 0.1 M Tris-HCl, pH 7.2, 0.05 mM EGTA) [Tammenkoski 2008]
kcat in Homo sapiens: 0.03 s-1 for (phosphate)65 (2 mM Mg2+ as cofactor, 0.1 M Tris-HCl, pH 7.2, 0.05 mM EGTA) [Tammenkoski 2008]; 0.16 s-1 for (phosphate)25 (2 mM Mg2+ as cofactor, 0.1 M Tris-HCl, pH 7.2, 0.05 mM EGTA) [Tammenkoski 2008]; 0.22 s-1 for (phosphate)45 (2 mM Mg2+ as cofactor, 0.1 M Tris-HCl, pH 7.2, 0.05 mM EGTA) [Tammenkoski 2008]; 0.57 s-1 for (phosphate)3 (H107N mutant, 2 mM Mg2+ as cofactor, 0.1 M Tris-HCl, pH 7.2, 0.05 mM EGTA) [Tammenkoski 2008]; 3.4 s-1 for (phosphate)4 (2 mM Mg2+ as cofactor, 0.1 M Tris-HCl, pH 7.2, 0.05 mM EGTA) [Tammenkoski 2008]; 4.2 s-1 for (phosphate)3 (H108N mutant, 2 mM Mg2+ as cofactor, 0.1 M Tris-HCl, pH 7.2, 0.05 mM EGTA) [Tammenkoski 2008]; 4.6 s-1 for (phosphate)3 (D106A mutant, 2 mM Mg2+ as cofactor, 0.1 M Tris-HCl, pH 7.2, 0.05 mM EGTA) [Tammenkoski 2008]; 7.1 s-1 for (phosphate)4 (2 mM Co2+ as cofactor, 0.1 M Tris-HCl, pH 7.2, 0.05 mM EGTA) [Tammenkoski 2008]; 13 s-1 for (phosphate)3 (2 mM Mg2+ as cofactor, 0.1 M Tris-HCl, pH 7.2, 0.05 mM EGTA) [Tammenkoski 2008]; 19 s-1 for (phosphate)3 (R128H mutant, 2 mM Mg2+ as cofactor, 0.1 M Tris-HCl, pH 7.2, 0.05 mM EGTA) [Tammenkoski 2008]; 24 s-1 for guanosine 5'-tetraphosphate (2 mM Co2+ as cofactor, 0.1 M Tris-HCl, pH 7.2, 0.05 mM EGTA) [Tammenkoski 2008]; 27 s-1 for guanosine 5'-tetraphosphate (2 mM Mg2+ as cofactor, 0.1 M Tris-HCl, pH 7.2, 0.05 mM EGTA) [Tammenkoski 2008]; 31 s-1 for adenosine 5'-tetraphosphate (2 mM Co2+ as cofactor, 0.1 M Tris-HCl, pH 7.2, 0.05 mM EGTA) [Tammenkoski 2008]; 35 s-1 for (phosphate)3 (2 mM Co2+ as cofactor, 0.1 M Tris-HCl, pH 7.2, 0.05 mM EGTA) [Tammenkoski 2008]; 39 s-1 for adenosine 5'-tetraphosphate (2 mM Mg2+ as cofactor, 0.1 M Tris-HCl, pH 7.2, 0.05 mM EGTA) [Tammenkoski 2008]
Specific activity in Homo sapiens: h-prune efficiently hydrolyzes short-chain polyphosphates, including inorganic tripoly- and tetrapolyphosphates and nucleoside 5'-tetraphosphates, long-chain inorganic polyphosphates (more than 25 phosphate residues) are converted more slowly [Tammenkoski 2008]
Variants in Homo sapiens: D106A (variant displays reduced activity with a turnover value of 35% compared to the wild type counterpart) [Tammenkoski 2008]; D179A (variant is inactive) [Tammenkoski 2008]; D28A (variant is inactive) [Tammenkoski 2008]; H107N (variant displays reduced activity with a turnover value of 4.4% compared to the wild type counterpart, Km value increases 7fold) [Tammenkoski 2008]; H108N (variant displays reduced activity with a turnover value of 32% compared to the wild type counterpart) [Tammenkoski 2008]; N24H (variant is inactive) [Tammenkoski 2008]; R128H (enhanced kcat value (146%) is obtained with the mutant protein compared to the wild type counterpart, Km value increases 21fold) [Tammenkoski 2008]; R348A (variant is inactive) [Tammenkoski 2008]
Molecular weight in Homo sapiens: 50000 Da (estimated from the amino acid composition) [Tammenkoski 2008]
Temperature optimum in Homo sapiens: 25 °C (assay at) [Tammenkoski 2008]
Thermal stability in Homo sapiens: incubation of h-prune 1-100 microM for 5 h in the presence of 0.1 M Tris-HCl, pH 7.2, and 0.05 mM EGTA inactivates the enzyme 2-4fold, no inactivation is evident in the presence of 1 mM Mg2+ [Tammenkoski 2008]
Stability in Homo sapiens: Mg2+ stabilizes h-prune against inactivation during storage [Tammenkoski 2008]
Cloning in Homo sapiens: expressed in Escherichia coli as His-tagged wild type protein and His-tagged variants [Tammenkoski 2008]
Purification in Homo sapiens: by metal chelate chromatography [Tammenkoski 2008]
Names used in Homo sapiens: exopolyphosphatase [Tammenkoski 2008]; h-prune [Tammenkoski 2008]; PPX [Tammenkoski 2008]

Protein in Rhipicephalus microplus: i.e. Boophilus microplus [Campos 2007]; studied in [Campos 2008, Campos 2011, Cruz 2018]
Natural substrates and products in Rhipicephalus microplus: (phosphate)n + H2O -> (phosphate)n-1 + phosphate (regulatory enzyme in polyphosphate metabolism) [Campos 2008]; the soluble enzyme from cattle tick Rhipicephalus microplus is capable of hydrolysing polyphosphates, molecular docking assays of RmPPase with polyphosphates, and molecular modelling, overview [Cruz 2018]
Substrates and products in Rhipicephalus microplus: (phosphate)15 + H2O -> (phosphate)14 + phosphate [Campos 2008]; (phosphate)65 + H2O -> (phosphate)64 + phosphate [Campos 2008]; triphosphate + H2O -> diphosphate + phosphate [Campos 2008, Campos 2011]; sodium phosphate glass type 15 + H2O -> ? + phosphate [Campos 2011]; the recombinant enzyme rRmPPase, a inorganic diphosphatase (EC 3.6.1.1) from Rhipicephalus microplus, also shows exopolyphosphatase activity. It has a greater affinity, higher catalytic efficiency and increased cooperativity for sodium phosphate glass type 15 (polyP15) than for sodium tripolyphosphate (polyP3). Molecular docking study. PolyP3 binds close to the Mg2+ atoms in the catalytic region of the protein, participating in their coordination network, whereas polyP15 interactions involve negatively charged phosphate groups and basic amino acid residues, such as Lys56, Arg58, and Lys193. PolyP15 has a more favourable theoretical binding affinity than polyP3, thus supporting the kinetic data [Cruz 2018]; polyphosphate glass type 15 + H2O -> ? [Cruz 2018]; polyphosphate3 + H2O -> diphosphate + phosphate [Cruz 2018]
Metals and ions in Rhipicephalus microplus: Co2+ (0.1 mM Co2+, PPX activity is stimulated by a factor of two in the nuclear fraction, but not in the mitochondrial fraction) [Campos 2008]; Mg2+ (2.5 mM Mg2+, PPX activity is stimulated by a factor of two in the nuclear fraction and in the mitochondrial fraction) [Campos 2008]; Mg2+ (required, family I diphosphatases are Mg2+-dependent, activates) [Cruz 2018]; no effect on activity by Mn2+ and Zn2+ [Cruz 2018]
Activators (+) in Rhipicephalus microplus: ADP (slight stimulation) [Campos 2007]; no activation by NAD+ [Campos 2007]; NADH (2fold activation) [Campos 2007]; Pyruvic acid (activates PPX1, activation is inhibited KCN) [Campos 2007]; succinic acid (activates PPX1, activation is inhibited KCN) [Campos 2007]; nuclear polyphosphates decrease and activity of exopolyphosphatase increases after embryo cellularization until the end of embryogenesis [Campos 2008]; carbonyl cyanide-4-trifluoromethoxyphenylhydrazone [Campos 2011]; dithiothreitol (about 50% stimulation of activity at 1 mM) [Campos 2011]; pyruvate [Campos 2011]
Inhibitors (-) in Rhipicephalus microplus: phosphate [Campos 2007]; heparin (heparin (0.02 mg/ml) inhibits nuclear and mitochondrial PPX activity in about 90 and 95%) [Campos 2008]; heparin (the activity is completely inhibited by 0.02 mg/ml heparin) [Campos 2011]; hydrogen peroxide [Campos 2011]; potassium cyanide [Campos 2011]
IC50 in Rhipicephalus microplus: 1 mM for hydrogen peroxide (in 50 mM Tris-HCl buffer (pH 7.2), at 28°C) [Campos 2011]
KM in Rhipicephalus microplus: 0.0002 mM for (phosphate)3 (mitochondrial fraction from eggs in the segmentation stage, in 50 mM Tris-HCl, 5 mM MgCl2, pH 7.5) [Campos 2008]; 0.0007 mM for (phosphate)3 (nuclear fraction from eggs in the segmentation stage, in 50 mM Tris-HCl, 5 mM MgCl2, pH 7.5) [Campos 2008]; 0.0009 mM for (phosphate)65 (nuclear fraction from eggs in the segmentation stage, in 50 mM Tris-HCl, 5 mM MgCl2, pH 7.5) [Campos 2008]; 0.0011 mM for (phosphate)15 (nuclear fraction from eggs in the segmentation stage, in 50 mM Tris-HCl, 5 mM MgCl2, pH 7.5) [Campos 2008]; 0.0028 mM for (phosphate)15 (mitochondrial fraction from eggs in the segmentation stage, in 50 mM Tris-HCl, 5 mM MgCl2, pH 7.5) [Campos 2008]; 0.0036 mM for (phosphate)65 (mitochondrial fraction from eggs in the segmentation stage, in 50 mM Tris-HCl, 5 mM MgCl2, pH 7.5) [Campos 2008]; 0.0002 mM for Triphosphate (in 50 mM Tris-HCl buffer (pH 7.2), at 28°C) [Campos 2011]; 0.0022 mM for sodium phosphate glass type 15 (in 50 mM Tris-HCl buffer (pH 7.2), at 28°C) [Campos 2011]; Michaelis-Menten kinetics, overview [Cruz 2018]; 0.3315 mM for polyphosphate glass type 15 (recombinant enzyme, pH 7.5, 30°C) [Cruz 2018]; 0.7244 mM for polyphosphate3 (recombinant enzyme, pH 7.5, 30°C) [Cruz 2018]
Specific activity in Rhipicephalus microplus: 1.26 µmol/min/mg (mitochondrial fraction) [Campos 2007]; increasing amounts of total RNA extracted from eggs progressively enhance nuclear PPX activity, whereas it exerts no effect on mitochondrial PPX activity, nuclear PPX activity increases throughout embryogenesis [Campos 2008]
Function in Rhipicephalus microplus: physiological function (exopolyphosphatase activity is regulated during mitochondrial respiration and plays a role in adenosine-5-triphosphate synthesis in hard tick embryos) [Campos 2011]
Localisation in Rhipicephalus microplus: mitochondrion [Campos 2007, Campos 2008]; no activity in the nuclear fraction [Campos 2007]; existence of 2 different PPX isoforms operating in the nuclei and mitochondria with distinct metal dependence, inhibitor and activator sensitivities [Campos 2008]; nucleus [Campos 2008]; mitochondrial membrane [Campos 2011]
Source tissue in Rhipicephalus microplus: egg [Campos 2007]; embryo [Campos 2007, Campos 2011]; egg (segmentation stage, 9th day after oviposition) [Campos 2008]
pH optimum in Rhipicephalus microplus: 7.5 (assay at) [Campos 2008]; 7.5 (recombinant enzyme) [Cruz 2018]
Temperature optimum in Rhipicephalus microplus: 30 °C (assay at) [Campos 2008]; 30 °C (recombinant enzyme) [Cruz 2018]
Cloning in Rhipicephalus microplus: gene ppa, recombinant expression of the His-tagged enzyme in Escherichia coli strain Rosetta-Gami B (DE3)pLysS [Cruz 2018]
Purification in Rhipicephalus microplus: recombinant His-tagged enzyme from Escherichia coli strain Rosetta-Gami B (DE3)pLysS by nickel affinity chromatography [Cruz 2018]
Names used in Rhipicephalus microplus: exopolyphosphatase [Campos 2008]; polyphosphate-phosphohydrolase [Campos 2008]; PPX [Campos 2008, Campos 2011]; polyphosphate phosphohydrolase [Campos 2011]; cf. EC 3.6.1.1 [Cruz 2018]

References:
[Akiyama 1993] Akiyama, M.; Crooke, E.; Kornberg, A. An exopolyphosphatase of Escherichia coli. The enzyme and its ppx gene in a polyphosphate operon (1993), J. Biol. Chem., 268, 633-639.
[Keasling 1993] Keasling, J.D.; Bertsch, L.; Kornberg, A. Guanosine pentaphosphate phosphohydrolase of Escherichia coli is a long-chain exopolyphosphatase (1993), Proc. Natl. Acad. Sci. USA, 90, 7029-7033.
[Bolesch 2000] Bolesch, D.G.; Keasling, J.D. The effect of monovalent ions on polyphosphate binding to Escherichia coli exopolyphosphatase (2000), Biochem. Biophys. Res. Commun., 274, 236-241.
[Lichko 2004a] Lichko, L.P.; Kulakovskaya, T.V.; Kulaev, I.S. Partial purification and characterization of nuclear exopolyphosphatase from Saccharomyces cerevisiae strain with inactivated PPX1 gene encoding a major yeast exopolyphosphatase (2004), Biochemistry, 69, 270-274.
[Andreeva 2004] Andreeva, N.A.; Kulakovskaya, T.V.; Kulaev, I.S. Purification and properties of exopolyphosphatase from the cytosol of Saccharomyces cerevisiae not encoded by the PPX1 gene (2004), Biochemistry, 69, 387-393.
[Lichko 2002a] Lichko, L.; Kulakovskaya, T.; Kulaev, I. Effect of PPX1 inactivation on exopolyphosphatases of different cell compartments of the yeast Saccharomyces cerevisiae (2002), Biochim. Biophys. Acta, 1599, 102-105.
[Proudfoot 2004] Proudfoot, M.; Kuznetsova, E.; Brown, G.; Rao, N.N.; Kitagawa, M.; Mori, H.; Savchenko, A.; Yakunin, A.F. General Enzymatic Screens Identify Three New Nucleotidases in Escherichia coli. Biochemical Characterization of SurE, YfbR, and Yjjg (2004), J. Biol. Chem., 279, 54687-54694.
[Kulakovskaya 2005] Kulakovskaya, T.V.; Andreeva, N.A.; Trilisenko, L.V.; Suetin, S.V.; Vagabov, V.M.; Kulaev, I.S. Accumulation of polyphosphates and expression of high molecular weight exopolyphosphatase in the yeast Saccharomyces cerevisiae (2005), Biochemistry, 70, 980-985.
[Andreeva 2006] Andreeva, N.A.; Kulakovskaya, T.V.; Kulaev, I.S. High Molecular Mass Exopolyphosphatase from the Cytosol of the Yeast Saccharomyces cerevisiae Is Encoded by the PPN1 Gene (2006), Biochemistry (Moscow), 71, 975-977.
[Lichko 2006a] Lichko, L.; Kulakovskaya, T.; Pestov, N.; Kulaev, I. Inorganic polyphosphates and exopolyphosphatases in cell compartments of the yeast Saccharomyces cerevisiae under inactivation of PPX1 and PPN1 genes (2006), Biosci. Rep., 26, 45-54.
[Pestov 2005] Pestov, N.A.; Kulakovskaya, T.V.; Kulaev, I.S. Effects of inactivation of the PPN1 gene on exopolyphosphatases, inorganic polyphosphates and function of mitochondria in the yeast Saccharomyces cerevisiae (2005), FEMS Yeast Res., 5, 823-828.
[Rangarajan 2006] Rangarajan, E.S.; Nadeau, G.; Li, Y.; Wagner, J.; Hung, M.N.; Schrag, J.D.; Cygler, M.; Matte, A. The structure of the exopolyphosphatase (PPX) from Escherichia coli O157:H7 suggests a binding mode for long polyphosphate chains (2006), J. Mol. Biol., 359, 1249-1260.
[Lichko 2006b] Lichko, L.P.; Kulakovskaya, T.V.; Pestov, N.A.; Kulaev, I.S. Inactivation of the PPN1 gene exerts different effects on the metabolism of inorganic polyphosphates in the cytosol and the vacuoles of the yeast Saccharomyces cerevisiae (2006), Microbiology, 75, 253-258.
[Kulakovskaya 2004] Kulakovskaya, T.V.; Andreeva, N.A.; Trilisenko, L.V.; Vagabov, V.M.; Kulaev, I.S. Two exopolyphosphatases in Saccharomyces cerevisiae cytosol at different culture conditions (2004), Process Biochem., 39, 1625-1630.
[Alvarado 2006] Alvarado, J.; Ghosh, A.; Janovitz, T.; Jauregui, A.; Hasson, M.S.; Sanders, D.A. Origin of exopolyphosphatase processivity: Fusion of an ASKHA phosphotransferase and a cyclic nucleotide phosphodiesterase homolog (2006), Structure, 14, 1263-1272.
[Lichko 2006c] Lichko, L.P.; Kulakovskaya, T.V.; Kulaev, I.S. Inorganic polyphosphates and exopolyphosphatases in different cell compartments of Saccharomyces cerevisiae (2006), Biochemistry (Moscow), 71, 1171-1175.
[Andreeva 2008] Andreeva, N.A.; Kulakovskaya, T.V.; Kulakovskaya, E.V.; Kulaev, I.S. Polyphosphates and exopolyphosphatases in cytosol and mitochondria of Saccharomyces cerevisiae during growth on glucose or ethanol under phosphate surplus (2008), Biochemistry (Moscow), 73, 65-69.
[Campos 2007] Campos, E.; Facanha, A.; Moraes, J.; da Silva Vaz, I.; Masuda, A.; Logullo, C. A mitochondrial exopolyphosphatase activity modulated by phosphate demand in Rhipicephalus (Boophilus) microplus embryo (2007), Insect Biochem. Mol. Biol., 37, 1103-1107.
[Tammenkoski 2007] Tammenkoski, M.; Moiseev, V.M.; Lahti, M.; Ugochukwu, E.; Brondijk, T.H.; White, S.A.; Lahti, R.; Baykov, A.A. Kinetic and mutational analyses of the major cytosolic exopolyphosphatase from Saccharomyces cerevisiae (2007), J. Biol. Chem., 282, 9302-9311.
[Ugochukwu 2007] Ugochukwu, E.; Lovering, A.L.; Mather, O.C.; Young, T.W.; White, S.A. The crystal structure of the cytosolic exopolyphosphatase from Saccharomyces cerevisiae reveals the basis for substrate specificity (2007), J. Mol. Biol., 371, 1007-1021.
[Lichko 2006d] Lichko, L.P.; Kulakovskaya, T.V.; Kulaev, I.S. Inorganic polyphosphate and exopolyphosphatase in the nuclei of Saccharomyces cerevisiae: dependence on the growth phase and inactivation of the PPX1 and PPN1 genes (2006), Yeast, 23, 735-740.
[Lichko 2008] Lichko, L.P.; Kulakovskaya, T.V.; Kulakovskaya, E.V.; Kulaev, I.S. Inactivation of PPX1 and PPN1 genes encoding exopolyphosphatases of Saccharomyces cerevisiae does not prevent utilization of polyphosphates as phosphate reserve (2008), Biochemistry (Moscow), 73, 985-989.
[Tammenkoski 2008] Tammenkoski, M.; Koivula, K.; Cusanelli, E.; Zollo, M.; Steegborn, C.; Baykov, A.A.; Lahti, R. Human metastasis regulator protein H-prune is a short-chain exopolyphosphatase (2008), Biochemistry, 47, 9707-9713.
[Campos 2008] Campos, E.; Facanha, A.R.; Costa, E.P.; da Silva Vaz, I.; Masuda, A.; Logullo, C. Exopolyphosphatases in nuclear and mitochondrial fractions during embryogenesis of the hard tick Rhipicephalus (Boophilus) microplus (2008), Comp. Biochem. Physiol. B, 151, 311-316.
[Campos 2011] Campos, E.; Facanha, A.R.; Costa, E.P.; Fraga, A.; Moraes, J.; da Silva Vaz, I.; Masuda, A.; Logullo, C. A mitochondrial membrane exopolyphosphatase is modulated by, and plays a role in, the energy metabolism of hard tick Rhipicephalus (Boophilus) microplus embryos (2011), Int. J. Mol. Sci., 12, 3525-3535.
[Andreeva 2015a] Andreeva, N.; Trilisenko, L.; Kulakovskaya, T.; Dumina, M.; Eldarov, M. Purification and properties of recombinant exopolyphosphatase PPN1 and effects of its overexpression on polyphosphate in Saccharomyces cerevisiae (2015), J. Biosci. Bioeng., 119, 52-56.
[Andreeva 2015b] Andreeva, N.; Trilisenko, L.; Eldarov, M.; Kulakovskaya, T. Polyphosphatase PPN1 of Saccharomyces cerevisiae: switching of exopolyphosphatase and endopolyphosphatase activities (2015), PLoS ONE, 10, e0119594.
[Boetsch 2016] Boetsch, C.; Aguayo-Villegas, D.R.; Gonzalez-Nilo, F.D.; Lisa, A.T.; Beassoni, P.R. Putative binding mode of Escherichia coli exopolyphosphatase and polyphosphates based on a hybrid in silico/biochemical approach (2016), Arch. Biochem. Biophys., 606, 64-72 .
[Andreeva 2019] Andreeva, N.; Ledova, L.; Ryazanova, L.; Tomashevsky, A.; Kulakovskaya, T.; Eldarov, M. Ppn2 endopolyphosphatase overexpressed in Saccharomyces cerevisiae Comparison with Ppn1, Ppx1, and Ddp1 polyphosphatases (2019), Biochimie, 163, 101-107 .
[Cruz 2018] Cruz, C.S.; Costa, E.P.; Machado, J.A.; Silva, J.N.; Romeiro, N.C.; Moraes, J.; Silva, J.R.; Fonseca, R.N.; Vaz, I.S.; Logullo, C.; Campos, E. A soluble inorganic pyrophosphatase from the cattle tick Rhipicephalus microplus capable of hydrolysing polyphosphates (2018), Insect Mol. Biol., 27, 260-267 .